FBXW8: pathway-derived functional interactions
Reactome functional interaction network. Organism: Homo sapiens.

FBXW8 acts on [catalysis, same complex, shared input] UBE2A.
FBXW8 acts on and is acted on by [catalysis, same complex, shared input] CCDC22, COMMD1, CUL1, DCUN1D3, RBX1, RPS27A, SKP1, UBA52, UBB, UBC.
FBXW8 acts on and is acted on by [catalysis, shared input] BTRC, CCNF, DTX3L, FBXL12, FBXL13, FBXL14, FBXL15, FBXL16, FBXL18, FBXL19, FBXL20, FBXL21P, FBXL22, FBXL3, FBXL4, FBXL5, FBXL7, FBXL8, FBXO10, FBXO11, FBXO15, FBXO17, FBXO2, FBXO21, FBXO22, FBXO27, FBXO30, FBXO31, FBXO32, FBXO4, FBXO40, FBXO41, FBXO44, FBXO6, FBXO7, FBXO9, FBXW10, FBXW11, FBXW12, FBXW2, FBXW4, FBXW5, FBXW7, FBXW9, HECTD2, HERC5, HERC6, HUWE1, LMO7, LONRF1, MIB2, MYLIP, NEDD4L, RBBP6, RBCK1, RLIM, RNF114, RNF115, RNF144B, RNF19A, RNF19B, RNF213, RNF217, SIAH1, SIAH2, SKP2, SMURF2, SPSB1, TRIM21, TRIM36, TRIM69, TRIP12, UBR2, UNKL, WSB1, ZNRF1, ZNRF2.
FBXW8 is acted on by [catalysis, inhibition, same complex, shared input] DCUN1D1, NEDD8, UBE2M.
FBXW8 is acted on by [catalysis] COPS2, COPS3, COPS4, COPS5, COPS6, COPS7A, COPS7B, COPS8, GPS1.
FBXW8 is functionally linked, without direction, to [same complex, shared input] CAND1.
FBXW8 is functionally linked, without direction, to [same complex] CUL7, GLMN.